Amprenavir Drug Metabolism Action Pathway (PW144813)

Organism: Homo sapiens
Category: Drug Action

Compounds and other labels in the diagram:
Amprenavir